5alpha-dihydrotestosterone 17-O-(beta-D-glucuronate) (cpd37634) in ModelSEED biochemistry

formula C25H37O8, charge -1; SMILES C[C@]12CCC(=O)C[C@@H]1CC[C@@H]1[C@@H]2CC[C@]2(C)[C@@H](O[C@@H]3O[C@H](C(=O)[O-])[C@@H](O)[C@H](O)[C@H]3O)CC[C@@H]12; InChIKey CLQMBSSRTBUNDV-CPKOJWPQSA-M

Synonyms: (5alpha,17beta)-3-oxoandrostan-17-yl beta-D-glucopyranosiduronate; 3-oxo-5alpha-androstan-17beta-yl beta-D-glucopyranosiduronate; 5alpha-dihydrotestosterone 17-(beta-D-glucuronide)(1-); 5alpha-dihydrotestosterone 17-beta-glucuronide(1-); 5alpha-dihydrotestosterone 17-glucuronide(1-); 5alpha-dihydrotestosterone-17G(1-)

ChEBI 136914

Formed in:
- UDPglucuronate + Androstanolone <=> UDP + H+ + 5alpha-dihydrotestosterone 17-O-(beta-D-glucuronate) (rxn53400)
- NADP + 3alpha-hydroxy-5alpha-androstane 17-O-(beta-D-glucuronate) <=> NADPH + H+ + 5alpha-dihydrotestosterone 17-O-(beta-D-glucuronate) (rxn53423)
Consumed in:
- UDPglucuronate + 5alpha-dihydrotestosterone 17-O-(beta-D-glucuronate) <=> UDP + H+ + 5alpha-dihydrotestosterone 17-O-[beta-D-glucuronosyl-(1->2)-glucuronate] (rxn53489)